Pathway figure: Simplified diagram uniting the starch-sucrose pathway, glycolysis, chitin synthesis pathway, and chitin metabolism and showing genes that significantly responded to the hypoxia course
Paper: Transcriptomic Adjustment to Decreasing Oxygen Reveals Novel Functional Strategies for Extreme Hypoxia Tolerance in the Copepod Tigriopus californicus. Matthew J Powers, et al. Genome Biol Evol. 2026 Feb;18(2). PMC12962235, F4

Caption: A simplified diagram uniting the starch-sucrose pathway, glycolysis, chitin synthesis pathway, and chitin metabolism and showing genes that significantly responded to the hypoxia course. This diagram is a reduced version of Fig. S10, which shows the entirety of the KEGG pathways for glycolysis, starch-sucrose metabolism, pentose-phosphate metabolism, fructose-mannose metabolism, TCA cycle, and amino sugar metabolism. The heatmaps for significant genes are colored based on gene expression with red indicating an increase and blue a decrease. The five squares correspond to the five hypoxia levels over the exposure course: normoxia, mild hypoxia, Pcrit, anoxia, and recovery. Inset on each heat map indicates the cluster or pairwise comparison in which that gene was identified
